TAC3 (tachykinin 3)
Signalling relations curated in SPIKE. Organism: Homo sapiens.

Interacts with: PTN (IP) [PMID 16169070, 16713569]; FEZ1 (IP) [PMID 16169070]; CCDC90B (Y2H) [PMID 16169070]; PIK3R4 (Y2H) [PMID 16169070]; ELP1 (IP) [PMID 16169070]; GPRASP1 (IP) [PMID 16169070]; UBR1 (IP) [PMID 16169070]; VOPP1 (Y2H) [PMID 16169070]